tubastatin A
Homo sapiens, Comparative Toxicogenomics Database, MeSH C553587

Tubastatin A results in decreased expression of protein:
- CD274 (PMID 26775640)

Tubastatin A results in decreased activity of protein:
- HDAC6 (PMID 26775640)

Tubastatin A results in increased expression of mRNA:
- PTEN (PMID 34910997)

Tubastatin A results in decreased phosphorylation of protein:
- STAT3 (PMID 26775640)

Interactions in context:
- tubastatin A inhibits the reaction [[bisphenol A co-treated with mono-(2-ethylhexyl)phthalate] results in increased expression of HDAC6 protein] (PMID 34910997)
- tubastatin A inhibits the reaction [bisphenol A results in increased expression of HDAC6 protein] (PMID 34910997)
- tubastatin A inhibits the reaction [[bisphenol A co-treated with mono-(2-ethylhexyl)phthalate] results in increased expression of MYC protein] (PMID 34910997)
- tubastatin A inhibits the reaction [bisphenol A results in increased expression of MYC protein] (PMID 34910997)
- tubastatin A inhibits the reaction [sodium arsenite results in increased expression of NFE2L2 protein] (PMID 22367689)
- [bisphenol A co-treated with tubastatin A] results in increased expression of PTEN mRNA (PMID 34910997)
- [mono-(2-ethylhexyl)phthalate co-treated with bisphenol A co-treated with tubastatin A] results in increased expression of PTEN mRNA (PMID 34910997)
- [mono-(2-ethylhexyl)phthalate co-treated with tubastatin A] results in increased expression of PTEN mRNA (PMID 34910997)

Effects on cell and tissue processes:
- [bisphenol A co-treated with mono-(2-ethylhexyl)phthalate co-treated with tubastatin A] results in increased histone H3-K9 acetylation, in Thyroid Gland, Cell Line, Tumor (PMID 34910997)
- [bisphenol A co-treated with tubastatin A] results in increased histone H3-K9 acetylation, in Thyroid Gland, Cell Line, Tumor (PMID 34910997)
- [mono-(2-ethylhexyl)phthalate co-treated with tubastatin A] results in increased histone H3-K9 acetylation, in Thyroid Gland, Cell Line, Tumor (PMID 34910997)
- tubastatin A results in increased histone H3-K9 acetylation, in Thyroid Gland, Cell Line, Tumor (PMID 34910997)
- tubastatin A inhibits the reaction [methylmercuric chloride results in decreased neuron projection development], in Embryo, Mammalian, Mesencephalon, Neurons, Cell Line, Transformed (PMID 33454822)
